Arginine--tRNA ligase, cytoplasmic (RARS, UniProt P54136)

Organism: Homo sapiens
EC: 6.1.1.19

Function:
Forms part of a macromolecular complex that catalyzes the attachment of specific amino acids to cognate tRNAs during protein synthesis. Modulates the secretion of AIMP1 and may be involved in generation of the inflammatory cytokine EMAP2 from AIMP1.

Reactions catalysed:
Adenosine triphosphate + L-Arginine + tRNA(Arg) => Adenosine monophosphate + Pyrophosphate + L-Arginyl-tRNA(Arg)